KCNH4: pathway-derived functional interactions
Reactome functional interaction network. Organism: Homo sapiens.

KCNH4 is functionally linked, without direction, to [same complex] KCNAB1, KCNAB2, KCNAB3.